Pathway figure: Scheme of autophagic cell death induced by the combination of Oxaliplatin and DHA
Paper: Docosahexaenoic Acid Enhances Oxaliplatin-Induced Autophagic Cell Death via the ER Stress/Sesn2 Pathway in Colorectal Cancer. Soyeon Jeong, et al. Cancers (Basel). 2019 Jul;11(7):982. PMC6678695, F7
Possible Homo sapiens genes, matched automatically to the figure's text: GRP, EIF2A, SESN2, ATF4
